Acetylcarnitine
Homo sapiens, Comparative Toxicogenomics Database, MeSH D000108

Acetylcarnitine results in increased expression of protein:
- PPARGC1A (PMID 20414966)

Interactions in context:
- [Acetylcarnitine co-treated with Thioctic Acid] results in increased expression of PPARGC1A protein (PMID 20414966)
- [Acetylcarnitine co-treated with Thioctic Acid] inhibits the reaction [Rotenone results in increased expression of SNCA protein] (PMID 20414966)
- Acetylcarnitine inhibits the reaction [Rotenone results in increased expression of SNCA protein] (PMID 20414966)

Effects on cell and tissue processes:
- [[Plasticizers co-treated with Cosmetics co-treated with Flame Retardants co-treated with perfluorooctanoic acid co-treated with Phytoestrogens] affects carnitine metabolic process] which affects the abundance of Acetylcarnitine, in MCF-7 Cells (PMID 33325755)
- [shuanghuang shengbai affects carnitine metabolic process] which affects the abundance of Acetylcarnitine, in Lung, Cell Line, Tumor, Serum (PMID 36933457)
- [aristolochic acid I affects cellular metabolic process] which results in increased abundance of Acetylcarnitine, in Kidney, Cell Line (PMID 33212167)
- [[Cadmium Chloride results in increased abundance of Cadmium] which affects fatty acid metabolic process] which results in decreased abundance of Acetylcarnitine, in Adipocytes, Cells, Cultured (PMID 35301059)
- [sodium arsenite affects lipid metabolic process] which results in decreased abundance of Acetylcarnitine, in Hep G2 Cells (PMID 38734222)
- [[Polystyrenes results in increased abundance of Microplastics] which affects metabolic process] which results in decreased abundance of Acetylcarnitine, in Liver, Epithelial Cells, Cell Line, Transformed (PMID 38065500)
- [Thioctic Acid co-treated with Acetylcarnitine] results in increased regulation of blood pressure, in Cardiovascular System (PMID 17396066)
- [epigallocatechin gallate affects regulation of cellular metabolic process] which results in decreased abundance of Acetylcarnitine, in HT29 Cells (PMID 32512070)
- [Zoledronic Acid affects regulation of cellular metabolic process] which results in decreased abundance of Acetylcarnitine, in Kidney Tubules, Proximal, Epithelial Cells, Cell Line (PMID 28871336)
- [perfluorooctanoic acid affects response to oxidative stress] which results in decreased abundance of Acetylcarnitine, in Neurons, Cell Line, Tumor (PMID 34029635)
- [Thioctic Acid co-treated with Acetylcarnitine] results in increased vasodilation, in Brachial Artery (PMID 17396066)
